(Glc)1 (Ser)1
KEGG glycan G13051

Properties
  Mass: 162.1 (Ser)
  Composition: (Glc)1 (Ser)1

Reactions
  UDP-D-xylose + G13051 <=> UDP + G03532 (R09290, EC 2.4.2.42)
  UDP-D-glucose + [Protein]-L-serine <=> UDP + G13051 (R09315, EC 2.4.1.376)
